Pathway figure: Schematic representation of the findings of this study
Paper: Silencing of soluble epoxide hydrolase 2 gene reduces H2O2-induced oxidative damage in rat intestinal epithelial IEC-6 cells via activating PI3K/Akt/GSK3β signaling pathway. Jun Li, et al. Cytotechnology. 2020 Feb;72(1):23-36. PMC7002799, F7
Text mining of the figure suggests these Homo sapiens genes: GSK3B, AKT1, AKT2, AKT3, PIK3CA, PIK3CB, PIK3CD, PIK3CG, PIK3R3, PIK3R4, PIK3R5, PIK3R6, PIK3R1, PIK3R2

Caption: The schematic representation of the findings of this study
